A KEGG ortholog group

[Pathways]
  Cytokine-cytokine receptor interaction (map04060)
  JAK-STAT signaling pathway (map04630)
  Hematopoietic cell lineage (map04640)
  IL-17 signaling pathway (map04657)
  Th1 and Th2 cell differentiation (map04658)
  T cell receptor signaling pathway (map04660)
  Fc epsilon RI signaling pathway (map04664)
  Intestinal immune network for IgA production (map04672)
  Pathways in cancer (map05200)
  Asthma (map05310)
  Autoimmune thyroid disease (map05320)
  Inflammatory bowel disease (map05321)
  Allograft rejection (map05330)

[Functional classification]
  KEGG Orthology (KO) > Brite Hierarchies > Protein families: signaling and cellular processes > Cytokines and neuropeptides
  KEGG Orthology (KO) > Brite Hierarchies > Protein families: signaling and cellular processes > Glycosaminoglycan binding proteins
  Cytokines and neuropeptides > Cytokines > Interleukins
  Glycosaminoglycan binding proteins > Heparan sulfate / Heparin > Cytokines

The ortholog described above: interleukin 5
KEGG ortholog K05428
Symbol: IL5

[Genes in model organisms]
  Homo sapiens (human): IL5
  Mus musculus (house mouse): Il5
  Rattus norvegicus (rat): Il5

[Cross-references]
  GO: 0005137

[References]
  Takatsu K et al. Interleukin 5 in the link between the innate and acquired immune response. Adv Immunol 101:191-236 (2009) doi:10.1016/S0065-2776(08)01006-7
  Azuma C et al. Cloning of cDNA for human T-cell replacing factor (interleukin-5) and comparison with the murine homologue. Nucleic Acids Res 14:9149-58 (1986) PMID:3024129
